Nfatc2ip-Prmt1 complex
Mus musculus, CORUM

NFATc2, NIP45, and PRMT1 form a ternary complex as evidenced by the fact that PRMT1 and NFATc2 association is substantially promoted by the presence of full-length NIP45 but much less so by the presence of ?N-NIP45. he amino terminus of NIP45 may serve a dual function in supporting NFAT interaction and recruiting PRMT1 to the NFAT transcription-activating complex.

Purification: coimmunoprecipitation
Reference: PMID 15327772

Subunits (3):
- Nfatc2 (nuclear factor of activated T cells, cytoplasmic, calcineurin dependent 2): Nuclear factor of activated T-cells, cytoplasmic 2
- Nfatc2ip (nuclear factor of activated T cells, cytoplasmic, calcineurin dependent 2 interacting protein): NFATC2-interacting protein
- Prmt1 (protein arginine N-methyltransferase 1): Protein arginine N-methyltransferase 1
